compound 89S [PMID: 19115845]
Type: synthetic organic

Targets:
cell division cycle 7 [CDC7] (inhibitor, inhibition; pKi 9.3; human; PMID 19115845)
cell division cycle 7 [CDC7] (inhibitor, inhibition; pIC50 8.7; human; PMID 19115845)
cyclin dependent kinase 1 [CDK1] (inhibitor, inhibition; pIC50 7.5; human; PMID 19115845)
cyclin dependent kinase 2 [CDK2] (inhibitor, inhibition; pIC50 6.9; human; PMID 19115845)
cyclin dependent kinase 9 [CDK9] (inhibitor, inhibition; pIC50 7.6; human; PMID 19115845)
glycogen synthase kinase 3 beta [GSK3B] (inhibitor, inhibition; pIC50 6.8; human; PMID 19115845)
serine/threonine-protein kinase NIM1 [NIM1K] (inhibitor, inhibition; pIC50 5.4; human; PMID 19115845)
TAO kinase 3 [TAOK3] (inhibitor, inhibition; pIC50 6.9; human; PMID 19115845)